STB1 (SGD:S000005253)
Organism: Saccharomyces cerevisiae S288C
Type: Gene Ontology causal activity model

Annotated activities:
- STB1 acts in positive regulation of transcription by RNA polymerase II (part of positive regulation of mating type switching) [PMID 9393435]
- STB1 acts in regulation of transcription by RNA polymerase II (part of G1/S transition of mitotic cell cycle) [PMID 10409718]
- STB1 has transcription coactivator activity; input SWI6 [PMID 18794370]
Other statements:
- STB1 (located in cytoplasm) [PMID 14562095]
- STB1 (located in nucleus) [PMID 11914276]
- STB1 (part of MBF transcription complex) [PMID 18794370]
- STB1 (part of SBF transcription complex) [PMID 18794370]
- STB1 (part of Sin3-type complex) [PMID 9393435]